NAA60 (N-alpha-acetyltransferase 60, NatF catalytic subunit)
Homo sapiens, iPTMnet

Substrates (acetylation sites) (1):
- NAA60 (N-alpha-acetyltransferase 60, NatF catalytic subunit): K105 (UniProt); K109 (UniProt); K121 (UniProt); K156 (UniProt); K79 (UniProt); PMID 21981917
